YNCK0014W (SGD:S000006761)
Organism: Saccharomyces cerevisiae S288C
Type: Gene Ontology causal activity model

Annotated activities:
- YNCK0014W acts in translational elongation [PMID 9023104]
- YNCK0014W has triplet codon-amino acid adaptor activity [PMID 9023104]
Other statements:
- YNCK0014W (located in cytosol) [PMID 9023104]